thromboxane A2, carbocyclic
Homo sapiens, Comparative Toxicogenomics Database, MeSH C024587

Thromboxane A2, carbocyclic results in decreased expression of mRNA:
- TNFRSF11B (PMID 18264100)

Thromboxane A2, carbocyclic results in increased expression of mRNA:
- TNFSF11 (PMID 18264100)
